MNXR167907: reaction in the MetaNetX namespace

Reaction: hexadecanoate + H(+) + 2-(9Z-octadecenoyl)-sn-glycero-3-phosphate = 1-hexadecanoyl-2-(9Z-octadecenoyl)-sn-glycero-3-phosphate + H2O
Mass and charge balanced.
Compounds:
- hexadecanoate (MNXM108; chebi:7896), C16H31O2, charge -1, SMILES CCCCCCCCCCCCCCCC(=O)[O-]
- H(+) (MNXM1; mnx:PROTON), H, charge 1, SMILES [H+]
- 2-(9Z-octadecenoyl)-sn-glycero-3-phosphate (MNXM738749; chebi:77593), C21H39O7P, charge -2, SMILES CCCCCCCC/C=C\CCCCCCCC(=O)O[C@H](CO)COP(=O)([O-])[O-]
- 1-hexadecanoyl-2-(9Z-octadecenoyl)-sn-glycero-3-phosphate (MNXM739325; chebi:64839), C37H69O8P, charge -2, SMILES CCCCCCCC/C=C\CCCCCCCC(=O)O[C@H](COC(=O)CCCCCCCCCCCCCCC)COP(=O)([O-])[O-]
- H2O (WATER; mnx:WATER), H2O, charge 0, SMILES [H]O[H]

The same reaction in each source database:
- Rhea 40943: 1-hexadecanoyl-2-(9Z-octadecenoyl)-sn-glycero-3-phosphate + H2O = 2-(9Z-octadecenoyl)-sn-glycero-3-phosphate + hexadecanoate + H(+)
